MNXR133271: glutamate--cysteine ligase

Reaction: gamma-(N-Methyl-L-glutamyl)-L-alpha-aminobutyrate (MNXM167782) + ADP (MNXM40333) + phosphate (MNXM9) = (2S)-2-aminobutanoate (MNXM17054) + N-methyl-L-glutamate (MNXM2141) + ATP (MNXM3)
Not balanced or not checked.
Compounds:
- gamma-(N-Methyl-L-glutamyl)-L-alpha-aminobutyrate (MNXM167782; sabiorkM:21306)
- ADP (MNXM40333; chebi:456216), C10H12N5O10P2, charge -3, SMILES NC1=NC=NC2=C1N=CN2[C@@H]1O[C@H](COP(=O)([O-])OP(=O)([O-])[O-])[C@@H](O)[C@H]1O
- phosphate (MNXM9; chebi:43474), HO4P, charge -2, SMILES [H]OP(=O)([O-])[O-]
- (2S)-2-aminobutanoate (MNXM17054; chebi:74359), C4H9NO2, charge 0, SMILES CC[C@H]([NH3+])C(=O)[O-]
- N-methyl-L-glutamate (MNXM2141; chebi:29083), C6H10NO4, charge -1, SMILES C[NH2+][C@@H](CCC(=O)[O-])C(=O)[O-]
- ATP (MNXM3; chebi:30616), C10H12N5O13P3, charge -4, SMILES NC1=NC=NC2=C1N=CN2[C@@H]1O[C@H](COP(=O)([O-])OP(=O)([O-])OP(=O)([O-])[O-])[C@@H](O)[C@H]1O
EC numbers: 6.3.2.2 (glutamate--cysteine ligase)

The same reaction in each source database:
- SABIO-RK 7197: ATP + N-Methyl-L-glutamate + L-alpha-Aminobutyrate = ADP + Phosphate + gamma-(N-Methyl-L-glutamyl)-L-alpha-aminobutyrate
